A lipid-related gene of Arabidopsis thaliana (LIPID MAPS Proteome Database).

EC Number: 4.4.1.-
Summary: Confers auxin overproduction. Mutants have an over-proliferation of lateral roots. Encodes a C-S lyase involved in converting S-alkylthiohydroximate to thiohydroximate in glucosinolate biosynthesis.
Cofactor: Name=pyridoxal 5'-phosphate; Xref=ChEBI:CHEBI:597326; Evidence={ECO:0000269 PubMed:14871316};
Disruption Phenotype: Hyperproliferation of lateral roots. Small and epinastic cotyledons and true leaves. Rare floral organs and sterile flowers. High levels of endogenous free and conjugated auxin. {ECO:0000269 PubMed:12242367, ECO:0000269 PubMed:7657165, ECO:0000269 PubMed:8589625, ECO:0000269 PubMed:8612271}.
Function: C-S lyase involved in glucosinolate biosynthesis. Converts S-(alkylacetohydroximoyl)-L-cysteine to thiohydroximate. Functions in auxin homeostasis. Probably required for glucosinolate activation in response to pathogens. {ECO:0000269 PubMed:14871316}.
Similarity: Belongs to the class-I pyridoxal-phosphate-dependent aminotransferase family. {ECO:0000305}.
KEGG pathways: 2-Oxocarboxylic acid metabolism; Glucosinolate biosynthesis; Tryptophan metabolism
GO function: carbon-sulfur lyase activity (IDA); pyridoxal phosphate binding (IEA); S-alkylthiohydroximate lyase activity (IMP); transaminase activity (IEA)
GO process: adventitious root development (TAS); cellular amino acid metabolic process (IEA); glucosinolate biosynthetic process (IMP); indoleacetic acid biosynthetic process (IMP); regulation of cell growth by extracellular stimulus (IMP)
GO component: membrane (IDA)
Domains: Aminotransferase, class I/classII; Pyridoxal phosphate-dependent transferase; Pyridoxal phosphate-dependent transferase, major region, subdomain 1; Pyridoxal phosphate-dependent transferase, major region, subdomain 2; Tyrosine/nicotianamine aminotransferase; Tyrosine transaminase

The entry described above is SUR1, S-alkyl-thiohydroximate lyase SUR1 (Arabidopsis thaliana).